# IRF9
Type: protein
Organism: Homo sapiens
Identifier: Q00978
Protein name: Interferon regulatory factor 9

Targets:
- IRF9 up-regulates the activity of IFNAR2 by binding. PMID 17923090
- IRF9 up-regulates the activity of STAT2 by binding. PMID 9242679
- IRF9 is a component of ISGF3 complex (complex). PMID 8943351